Compound: 3-Amino-2,4-dihydroxybenzoate
KEGG compound C22455
Also called: 3-Amino-2,4-dihydroxybenzoic acid

## Properties
  Formula: C7H7NO4
  Exact mass: 169.0375
  Mol weight: 169.13

## Reactions
  3-Amino-4-hydroxybenzoate + NADPH + H+ + Oxygen <=> 3-Amino-2,4-dihydroxybenzoate + NADP+ + H2O (R12912, EC 1.14.13.249)
  S-Adenosyl-L-methionine + 3-Amino-2,4-dihydroxybenzoate <=> S-Adenosyl-L-homocysteine + 3-Amino-2-hydroxy-4-methoxybenzoate (R12928, EC 2.1.1.380)

## Pathways
  Biosynthesis of various antibiotics (map00998)
  Metabolic pathways (map01100)
  Biosynthesis of secondary metabolites (map01110)

## Modules
  Cremeomycin biosynthesis, aspartate/3,4-AHBA => cremeomycin (M00951)

## Cross-references
  PubChem: 497619814
